Organism: Pseudomonas entomophila L48
Source: RegPrecise 3
Regulator type: Transcription factor
Size: 1 genes in 1 operons
Method: comparative genomics reconstruction; positions are relative to the first gene's start codon

Regulated operons:
- yjiS. Site: TACAGAT-(17)-TTCAGCC-(13)-TTCTGTA-(23)-GTCTGTA at -143 (score 16). Genes: yjiS (PSEEN5420): putative cytoplasmic protein of unknown function DUF1127.

Regulon: YjiR regulon
Regulator family: GntR/MocR
Regulator locus tag: PSEEN5421
Regulog: YjiR - Pseudomonadaceae
